Oculogastrointestinal neurodevelopmental syndrome
KEGG disease H02747
Category: Congenital malformation

Oculogastrointestinal neurodevelopmental syndrome (OGIN) is a syndrome of congenital malformations and developmental delay caused by mutations in CAPN15. Clinical features include microcephaly, global developmental delay, dysmorphic features, endocrine abnormalities and congenital malformations, in addition to eye abnormalities. CAPN15 encodes a non-classical calpain. The Calpain family consists of intracellular calcium-dependent cysteine proteases with essential functions in various developmental processes.

Genes
CAPN15 (calpain 15)

Classification
Human diseases in ICD-11 classification > 20 Developmental anomalies > Multiple developmental anomalies or syndromes > LD2F  Syndromes with multiple structural anomalies, without predominant body system involvement

Cross-references
ICD-11: LD2F.Y
OMIM: 619318

References
Mor-Shaked H et al. Biallelic deletion in a minimal CAPN15 intron in siblings with a recognizable syndrome of congenital malformations and developmental delay. Clin Genet 99:577-582 (2021) doi:10.1111/cge.13920
Zha C et al. Biallelic variants in the small optic lobe calpain CAPN15 are associated with congenital eye anomalies, deafness and other neurodevelopmental deficits. Hum Mol Genet 29:3054-3063 (2020) doi:10.1093/hmg/ddaa198
